salvage pathways of pyrimidine ribonucleotides

Organism: Mus musculus
Source: MouseCyc (gene list; steps from MetaCyc)

Steps:
1. cytidine + GTP => H+ + CMP + GDP (EC 2.7.1.48; CYTIDINEKIN-RXN)
2. ATP + CMP <=> ADP + CDP (EC 2.7.4.14, 2.7.4.25; RXN-11832)
3. ATP + CDP => ADP + CTP (EC 2.7.4.6; CDPKIN-RXN)
4. H+ + H2O + cytidine => uridine + ammonium (EC 3.5.4.5; CYTIDEAM2-RXN)
5. phosphate + uridine => α-D-ribose-1-phosphate + uracil (EC 2.4.2.2, 2.4.2.3; URPHOS-RXN)
6. cytosine + H2O + H+ => uracil + ammonium (EC 3.5.4.1; CYTDEAM-RXN)
7. 5-phospho-α-D-ribose 1-diphosphate + uracil => diphosphate + UMP (EC 2.4.2.9; URACIL-PRIBOSYLTRANS-RXN)
   follows step 5
8. uridine + GTP => H+ + UMP + GDP (EC 2.7.1.48; URKI-RXN)
   follows step 4

Genes (17): Nme6, Nme1, Nme2, Nme3, Nme4, Nme5, Rp2, Cmpk1, Cmpk2, Upp2, Upp1, Cda, Aicda, Apobec1, BC016495, Uck1, Uck2

Identifier: PWY0-163
Synonyms: pyrimidine ribonucleotide/ribonucleoside metabolism
Pathway class: Pyrimidine Nucleotide Salvage
Linked pathways: uracil -> uracil:H+ symporter UraA; cytosine -> CodB cytosine NCS1 transporter; uridine -> nucleoside:H+ symporter NupG -> nucleoside:H+ symporter NupC; cytidine -> nucleoside:H+ symporter NupC -> nucleoside:H+ symporter NupG
Evidence in the reference record: experimental

Summary (from the reference record of this pathway):
The essential ribonucleoside triphosphates (UTP and CTP) can be synthesized de novo (see superpathway of pyrimidine ribonucleotides de novo biosynthesis) or by utilizing pyrimidines (uracil and cytosine) or their nucleosides (uridine and cytidine) that might be present in the environment. Any of these four compounds can serve as a total source of pyrimidine for both ribonucleoside triphosphates and subsequently for both deoxyribonucleoside triphosphates as well (see superpathway of pyrimidine deoxyribonucleotides de novo biosynthesis (E. coli)). Exogenously supplied cytosine is rapidly converted to uracil and subsequently converted to UMP which flows through a portion of the de novo pyrimidine biosynthesis pathway to UTP and CTP. 

Although enzymes are present in E. coli that are capable of converting cytidine directly to CTP, in fact exogenously supplied cytidine does not flow through this pathway. Instead, a very active cytidine deaminase converts it rapidly to uridine, which then flows to UTP and then to CTP. The existence of the direct pathway from cytidine to CTP is an accident of the lack of specificity of uridine kinase. Exogenously supplied cytidine will flow directly to CTP if cytidine deaminase is blocked by mutation. A CMP-specific kinase is present in E. coli. Its purpose is not to utilize externally supplied cytosine. Instead, it is to recover CMP generated intracellularly by the hydrolytic turnover of RNA.
